Reaction: 2 oxidized [2Fe-2S]-[ferredoxin] + calcitriol + H2O = 2 reduced [2Fe-2S]-[ferredoxin] + calcidiol + O2
Not balanced or not checked.
Compounds:
- oxidized [2Fe-2S]-[ferredoxin] (MNXM1089881; rheaG:10000)
- calcitriol (MNXM1370932; chebi:17823), C27H44O3, charge 0, SMILES C=C1/C(=C\C=C2/CCC[C@]3(C)[C@@H]([C@H](C)CCCC(C)(C)O)CC[C@@H]23)C[C@@H](O)C[C@@H]1O
- H2O (WATER; mnx:WATER), H2O, charge 0, SMILES [H]O[H]
- reduced [2Fe-2S]-[ferredoxin] (MNXM1089882; rheaG:10001)
- calcidiol (MNXM1371240; chebi:17933), C27H44O2, charge 0, SMILES C=C1CC[C@H](O)C/C1=C/C=C1\CCC[C@]2(C)[C@@H]([C@H](C)CCCC(C)(C)O)CC[C@@H]12
- O2 (MNXM735438; chebi:15379), O2, charge 0, SMILES O=O

The same reaction in each source database:
- Rhea: calcidiol + 2 reduced [2Fe-2S]-[ferredoxin] + O2 + 2 H(+) = calcitriol + 2 oxidized [2Fe-2S]-[ferredoxin] + H2O

Names: vitamin D 1,25-hydroxylase
EC numbers: 1.14.15.22 (vitamin D 1,25-hydroxylase)
Source identifiers: Rhea 50700
MetaNetX MNXR169545
